Reaction: His-Met [side 1] = His-Met [side 2]
Mass and charge balanced. Transport between compartments.

The same reaction in each source database:
- BiGG: Histidyl-Methionine [model boundary] = Histidyl-Methionine [extracellular]

Names: Exchange of HisMet

Source identifiers: BiGG EX_hismet_e
MetaNetX MNXR156838
